# xyloglucan degradation locus of Flavobacterium johnsoniae UW101 (PUL0795)

Experimentally studied polysaccharide utilization locus (dbCAN-PUL).
Substrate: xyloglucan
Direction: degradation
Organism: Flavobacterium johnsoniae UW101
Genome: NC_009441.1, 850019-873685
Loci: FJOH_RS04035-FJOH_RS04090 (Fjoh_0772-Fjoh_0782)
Evidence: RNA-seq, recombinant protein expression, growth assay
PMID: 39913342
CAZyme families: CE20|CE20,GH2,GH3,GH31_3,GH39,GH5_4,GH95,GH97
Paper: Metabolism of hemicelluloses by root-associated Bacteroidota species. 39913342, ISME J. 2025 Jan 2;19(1):wraf022. doi: 10.1093/ismejo/wraf022.

Bacteroidota species are enriched in the plant microbiome and provide several beneficial functions for their host, including disease suppression. Determining the mechanisms that enable bacteroidota to colonise plant roots may therefore provide opportunities for enhancing crop production through microbiome engineering. By focusing on nutrient acquisition mechanisms, we discovered Bacteroidota species lack high affinity ATP-binding cassette transporters common in other plant-associated bacteria for capturing simple carbon exudates. Instead, bacteroidota possess TonB-dependent transporters predicted to import glycans produced by plant polysaccharide breakdown. Metatranscriptomics (oat rhizosphere) identified several TonB-dependent transporters genes that were highly expressed in Flavobacterium (phylum Bacteroidota). Using Flavobacterium johnsoniae as the model, we experimentally validated the function of one highly expressed TonB-dependent transporter, identifying a conserved Xyloglucan utilisation loci conferring the ability to import and degrade xyloglucan, the major hemicellulose secreted from plant roots. Xyloglucan utilisation loci harbour an endoxyloglucanase related to family 5 subfamily 4 subclade 2D glycoside hydrolases carrying a mutation that we demonstrate is required for full activity towards xyloglucan. Based on analysing 700 soil metagenomes, subclade 2D glycoside hydrolases have radiated in soil and are prevalent among plant-associated bacteroidota and certain taxa affiliated with Gammaproteobacteria. In bacteroidota, particularly Flavobacterium species, xyloglucan utilisation loci organisation was highly conserved, which may increase their competitive ability to utilise xyloglucan. Given bacteroidota lack high-affinity nutrient transporters for simple carbon, instead possessing xyloglucan utilisation loci and similar gene clusters, our data suggests hemicellulose exudates provide them with an important carbon source in the rhizosphere.

Genes in order:

FJOH_RS04035, 1-2409 (-): CAZyme, GH95
FJOH_RS04040, 2606-4552 (-): CAZyme, CE20 + CE20
FJOH_RS04045, 4665-6173 (-): CAZyme, GH5_4
FJOH_RS04050, 6175-8412 (-): CAZyme, GH3
FJOH_RS04055, 8503-10074 (-): CAZyme, GH39
FJOH_RS04060, 10142-11962 (-): CAZyme, GH97
FJOH_RS27190, 11947-12147 (-): hypothetical protein
FJOH_RS04070, 12400-14799 (-): CAZyme, GH31_3
FJOH_RS04075, 14994-17477 (-): CAZyme, GH2
FJOH_RS04080, 17561-18931 (-): hypothetical protein
FJOH_RS04085, 18954-20525 (-): RagB/SusD family nutrient uptake outer membrane protein
FJOH_RS04090, 20536-23667 (-): transporter, TC 1.B.14.6.1